Protoporphyrin-IX biosynthesis in Wolbachia pipientis wMel

Class: Porphyrin-containing compound metabolism

Sub-pathway: coproporphyrinogen-III from 5-aminolevulinate
Step 4 of 4: Uroporphyrinogen decarboxylase, gene hemE (WD_1028), UniProt Q73GC9, EC 4.1.1.37
  uroporphyrinogen III + 4 H(+) = coproporphyrinogen III + 4 CO2 [RHEA:19865]
  Location: Cytoplasm
  Evidence for the pathway: by sequence model
